Rtl4 (MGI:MGI:3588192)
GO-CAM causal activity model. Organism: Mus musculus.

Annotated activities:
- Rtl4 acts causally upstream of or within norepinephrine metabolic process [PMID 26402067]
- Rtl4 acts causally upstream of or within cognition [PMID 26402067]
- Rtl4 has no recorded molecular function [GO_REF:0000015]
Other statements:
- Rtl4 has no recorded location [GO_REF:0000015]